Caption: (a): the cross-section of the simulated cylindrical volume (insert) containing a semispherically shaped chloroplast, the peripheral cytoplasm, and a part of the vacuole interior (not to scale). The cylinder radius is determined by the chloroplast surface coverage. (b): The cylindrical symmetry approximates the ‘personal’ space of an individual chloroplast in a roughly hexagonal close-packed arrangement of chloroplasts in the areas of mesophyll surface adjacent to internal airspaces. An arrangement is shown at 50% surface coverage ratio. The simulated cylinder is represented by the dashed circle. (c) A comparison of the chloroplast light-harvesting capacity expressed in terms of photon absorption per stromal volume and the fraction of maximal incoming solar flux it would correspond to. An array of a 1.5 μm radius chloroplasts with 40 mol m-3s-1 light-harvesting capacity at 50% cell surface coverage could capture 1% of maximal-insolation photon flux incident on the cell surface. (d): A schematic representation of the physical processes and chemical pathways modelled. O2, CO2, and HCO3- can freely diffuse within individual regions, but O2 and CO2 can also diffuse through interregional boundaries (dashed green and blue arrows). Depending on the region, the interconversion of CO2 and HCO3- (dark blue arrows) proceeds with or without CA assistance. CO2 reacting with RuBP-primed RubisCO drives the Calvin-Benson cycle (orange arrows). O2 reacting with RuBP-primed RubisCO activates the photorespiratory pathway (red arrows). HCO3- reacting with PEP-primed PEPC is the starting point for the carbon transport through the C4pathway (purple arrows). Oxygen production at PS-II is coupled to the NADPH consumption in the Calvin-Benson and photorespiratory cycles (black arrows). Parentheses in (a) and (d) show the default parameter values.
Paper: Computational modelling predicts substantial carbon assimilation gains for C3 plants with a single-celled C4 biochemical pump. Ivan Jurić, et al. PLoS Comput Biol. 2019 Sep;15(9):e1007373. PMC6786660, Fig 1
Pathway figure: Computational modelling predicts substantial carbon assimilation gains for C3 plants with a single-celled C4 biochemical pump
